Organism: Francisella tularensis subsp. holarctica (strain OSU18)

Sub-pathway: glycine from L-threonine
Step 1 of 2: L-threonine 3-dehydrogenase, gene tdh (FTH_1473), UniProt Q0BKV5, EC 1.1.1.103
  L-threonine + NAD(+) = (2S)-2-amino-3-oxobutanoate + NADH + H(+) [RHEA:13161]
  Cofactors: Zn(2+)
  Location: Cytoplasm
  Evidence for the pathway: by sequence model

Pathway: L-threonine degradation via oxydo-reductase pathway (amino-acid degradation) in Francisella tularensis subsp. holarctica (strain OSU18).
